Automatic matches of the figure's words to Homo sapiens gene names (unchecked): WNT9A, WNT9B, WNT10A, WNT2B, NFAT5, TP53, WNT16, WNT4, WNT1, WNT7A, WNT7B, WNT8A, WNT6, WNT10B, WNT11, WNT3A, WNT8B, WNT5A, WNT5B, WNT2, WNT3

Caption: A schematic illustration of the proposed model depicting a p53/miR-27a/NFAT5 mediated regulatory pathway in mouse GCs.
Paper: NFAT5 is Regulated by p53/miR-27a Signal Axis and Promotes Mouse Ovarian Granulosa Cells Proliferation. Hu Tao, et al. Int J Biol Sci. 2019;15(2):287-297. PMC6367550, F7
Pathway figure: Schematic illustration of the proposed model depicting a p53/miR-27a/NFAT5 mediated regulatory pathway in mouse GCs
